Insights into the mechanism underlying feather pattern formation of sex-linked barring in Chinese native chickens
Insights into the mechanism underlying feather pattern formation of sex-linked barring in Chinese native chickens. Qian Xue, et al. Poult Sci. 2026 Jul;105(7). PMC13191234, F11

Diagram of the role of CDKN2A and SFN in the cell cycle pathway

Automatic matches of the figure's words to Homo sapiens gene names (unchecked): CDKN2A, MDM2, SFN, CDK1
